Therapeutic strategies for modulating macrophage polarization
Targeting Macrophage Polarization for Reinstating Homeostasis following Tissue Damage. Qiran Du, et al. Int J Mol Sci. 2024 Jul;25(13). PMC11242417, F4

Therapeutic strategies for modulating macrophage polarization. (1) Drug delivery: immune-instructive modulators, including proteins (such as cytokines, chemokines, antibodies, growth factors, and enzymes), nucleic acids, as well as other anti-inflammatory and/or pro-wound-healing molecules are delivered to damaged tissue, aiming to intervene at different pathway points for the reprogramming of macrophages polarization [173]; (2) Biomaterials: Biomaterials, including metallic materials, natural polymers and synthetic polymers are applied to regulate macrophage polarization to affect the biological behavior of immune factors, while their chemical and physical properties can also affect macrophage phenotypes [30,215,217]. Abbreviations: GAGs, glycosaminoglycans; miRNA, microRNA; mRNA, messenger RNA; PCL, polycaprolactone; PEG, polyethylene glycol; PET, polyethene terephthalate; PLA, polylactic acid; PLGA, poly(lactic-co-glycolic acid); PU, polyurethane; shRNA, small hairpin RNA; siRNA, small interfering RNA
